FOSL1 (FOS-like antigen 1)
Signalling relations curated in SPIKE. Organism: Homo sapiens.

Member of: FOS (family)
Interacts with: ATF4 [PMID 1827203]; CEBPG (IP) [PMID 16189514]; DDIT3 (IP) [PMID 16189514]; JUNB (IP) [PMID 16189514]; USF1 [PMID 9160889]; USF2 [PMID 18331200]; LDOC1 (IP) [PMID 16189514]; CALCOCO1 (IP) [PMID 16189514, 16713569]